Aspartate 1-decarboxylase (panD, PA4731); also called Aspartate alpha-decarboxylase, Aspartate 1-decarboxylase beta chain, Aspartate 1-decarboxylase alpha chain

Organism: Pseudomonas aeruginosa PAO1
Location: Cytoplasm
General function: Involved in aspartate 1-decarboxylase activity
Specific function: Catalyzes the pyruvoyl-dependent decarboxylation of aspartate to produce beta-alanine

Metabolites
beta-Alanine; Carbon dioxide; Hydrogen ion; L-Aspartic acid

Gene Ontology
Function: aspartate 1-decarboxylase activity; binding; carbon-carbon lyase activity; carboxy-lyase activity; catalytic activity; lyase activity
Process: alanine biosynthetic process; alanine metabolic process; cellular amino acid and derivative metabolic process; cellular amino acid metabolic process; cellular metabolic process; metabolic process; pyruvate family amino acid metabolic process